Azide‐Functionalized Derivatives of the Virulence‐Associated Sugar Pseudaminic Acid: Chiral Pool Synthesis and Labeling of Bacteria
Azide‐Functionalized Derivatives of the Virulence‐Associated Sugar Pseudaminic Acid: Chiral Pool Synthesis and Labeling of Bacteria. Amol M. Vibhute, et al. Chemistry. 2021 Jul 21;27(41):10595-10600. PMC8360151, SF2

CMP‐pseudaminic acid biosynthetic pathway of C. jejuni and H. pylori, Li's and our labeling pathways.
